Reaction: NADH + H+ + O2 + 2,6-Dihydroxypyridine <-> NAD+ + H2O + 2,3,6-Trihydroxypyridine (SABIO-RK)

Arthrobacter nicotinovorans: 2,6-dihydroxypyridine 3-monooxygenase (EC 1.14.13.10), dhpH (Q93NG3). Source: Gene cluster on pAO1 of Arthrobacter nicotinovorans involved in degradation of the plant alkaloid nicotine: cloning, purification, and characterization of 2,6-dihydroxypyridine 3-hydroxylase (PMID 11514508).
  - H+ + O2 + NADH + 2,6-Dihydroxypyridine => H2O + NAD+ + 2,3,6-Trihydroxypyridine; cofactor FAD; recombinant; pH 8, 20 °C; Km(2,6-Dihydroxypyridine) 8.3e-06 M, concentration(NADH) 0.0002 M, Vmax 7.833e-07 mol/s, kcat 3.9e-06 s^-1, concentration(2,6-Dihydroxypyridine) 5e-07 to 0.0001 M
  - 2,6-Dihydroxypyridine + O2 + NADH + H+ => H2O + NAD+ + 2,3,6-Trihydroxypyridine; cofactor FAD
  - O2 + 2,6-Dihydroxypyridine + NADH + H+ => H2O + 2,3,6-Trihydroxypyridine + NAD+; cofactor FAD